Organism: Homo sapiens

Regulation collected from pathway and interaction resources:
1. AR (Androgen receptor) regulates transcription of [this gene product] [HTRIdb; PMID 20610535]
2. FOXP3 (Forkhead box protein P3) regulates transcription of [this gene product] [HTRIdb; PMID 20554955]

Intercellular roles and location: intracellular, plasma membrane, plasma membrane transmembrane, transmembrane, transmembrane predicted

Target: C1orf210
Identifier: Q8IVY1
Protein name: Type III endosome membrane protein TEMP